A drug

Properties:
Formula: C18H28N2O4. HCl
Exact mass: 372.1816
Mol weight: 372.88

Efficacy:
Antiarrhythmic, Antihypertensive, Vasodilator, beta1-Adrenergic receptor antagonist

Diseases:
Hypertension

Targets:
ADRB1

Pathways of the targets:
Neuroactive ligand-receptor interaction (hsa04080)
Adrenergic signaling in cardiomyocytes (hsa04261)

Class:
Cardiovascular agent
DG01466  Adrenergic receptor antagonist
DG01464  beta-Adrenergic receptor antagonist (Beta blocker)
DG01461  beta1-Adrenergic receptor antagonist
DG01653  Antiarrhythmics
DG01806  Class II antiarrhythmic agent

Name of this drug: Acebutolol hydrochloride (JP18/USP)
KEGG drug D00597
Also called: Sectral (TN)

Classification:
Anatomical Therapeutic Chemical (ATC) classification > C CARDIOVASCULAR SYSTEM > C07 BETA BLOCKING AGENTS > C07A BETA BLOCKING AGENTS > C07AB Beta blocking agents, selective > C07AB04 Acebutolol
USP drug classification > Cardiovascular Agents > Antiarrhythmics > Vaughn Williams-Class II > Acebutolol
USP drug classification > Cardiovascular Agents > Beta-adrenergic Blocking Agents > Beta-adrenergic Blocking Agents, Other > Acebutolol
Drug groups > Cardiovascular agent > DG01466  Adrenergic receptor antagonist > DG01464  beta-Adrenergic receptor antagonist (Beta blocker) > DG01461  beta1-Adrenergic receptor antagonist > DG00314  Acebutolol
Drug groups > Cardiovascular agent > DG01653  Antiarrhythmics > DG01806  Class II antiarrhythmic agent > DG00314  Acebutolol
Drug classes > Cardiovascular agent > DG01653  Antiarrhythmics
Target-based classification of drugs > G Protein-coupled receptors > Rhodopsin family > Adrenaline > ADRB1
Drugs listed in the Japanese Pharmacopoeia > Chemicals

Comment:
Propranolol derivative
Same as: C07677
ATC code: C07AB04
Chemical structure group: DG00314
Product (DG00314): D00597<US>

Cross-references:
CAS: 34381-68-5
PubChem: 7847663
LigandBox: D00597
NIKKAJI: J365.005G
